# Alanine:Glyoxylate aminotransferase (Alanine--glyoxylate aminotransferase 1, AGX1, UniProt P43567)

Organism: Saccharomyces cerevisiae S288C
EC: 2.6.1.44

## Function
Has alanine:glyoxylate aminotransferase activity.

## Reactions catalysed
Glyoxylic acid + L-Alanine => Pyruvic acid + Glycine